YdcR regulon
Burkholderia phymatum STM815, RegPrecise 3

Regulator family: GntR/MocR
Regulator locus tag: Bphy_6904, Bphy_6902, Bphy_3581
Regulog: YdcR - Burkholderia
Regulator type: Transcription factor
Size: 7 genes in 4 operons
Method: comparative genomics reconstruction; positions are relative to the first gene's start codon

Regulated operons:
Operon Bphy_6906-Bphy_6905
  Site: ATCTGATACGCATGT-(10)-AACTGCTACTCGTTT at -126 (score 8.6)
  Bphy_6906: Rtn protein
  Bphy_6905: diguanylate cyclase with PAS/PAC sensor
Operon PF11174
  Site: CGCTGCTGCGCTGGA-(9)-ATCTGCTTCTTACGC at -108 (score 7.8)
  PF11174 (Bphy_3580): Protein of unknown function DUF2970
Operon cysI-COG3749
  Site: ATCTGCTGCCGTCAT-(9)-ATCTGCGTCTTGCCG at -170 (score 7)
  cysI (Bphy_5829): Sulfite reductase [NADPH] hemoprotein beta-component (EC 1.8.1.2)
  COG3749 (Bphy_5828): Oxidoreductase probably involved in sulfite reduction
Operon COG4943-ydcR2
  Site: ATCTGATACGGCGTT-(9)-ATCTGCTGCTATTGC at -158 (score 7.6)
  COG4943 (Bphy_6903): Predicted signal transduction protein containing sensor and EAL domains
  ydcR2 (Bphy_6902): Transcriptional regulator, GntR family
